Ligand: CRISP2
Organism: Homo sapiens
Protein name: Cysteine-rich secretory protein 2

Receptors in cell-cell communication lists:
- CATSPER1 (Cation channel sperm-associated protein 1): listed by CellTalkDB, LIANA consensus, NicheNet v2; PMID 30759213